A human disease entry

[Genes]
- NF1 (neurofibromin 1)

[Pathways]
- MAPK signaling pathway (hsa04010)

[Networks]
- MAPK signaling (nt06526)

[Drugs]
- Selumetinib sulfate
- Mirdametinib

The disease described above: Neurofibromatosis type 1
KEGG disease H01437
Also called: Von Recklinghausen disease
Category: Congenital malformation

Neurofibromatosis type 1 (NF1), also known as von Recklinghausen's disease, is an autosomal dominant disease caused by mutations of NF1 gene on chromosome 17. The NF1 gene encodes a RAS GTPase-activating protein called neurofibromin. It is one of the most frequent human genetic diseases, with a prevalence of one case in 3000 births and there is no sex or racial predilection. NF1 is characterized by multiple cafe-au-lait spots, axillary and inguinal freckling, multiple cutaneous neurofibromas, and iris Lisch nodules. Learning disabilities are present in at least 50% of individuals with NF1. Less common but potentially more serious manifestations include plexiform neurofibromas, optic nerve and other central nervous system gliomas, malignant peripheral nerve sheath tumors, scoliosis, tibial dysplasia, and vasculopathy.

[Subgroups]
- Familial spinal neurofibromatosis
- Watson syndrome
- Legius syndrome
- Neurofibromatosis-Noonan syndrome

[Classification]
- Human diseases in ICD-11 classification > 20 Developmental anomalies > Multiple developmental anomalies or syndromes > LD2D  Phakomatoses or hamartoneoplastic syndromes
- Pathway-based classification of diseases > Signal transduction > nt06526  MAPK signaling

[Cross-references]
- ICD-11: LD2D.10
- MeSH: D009456
- OMIM: 162200 162210

[References]
- Williams VC et al. Neurofibromatosis type 1 revisited. Pediatrics 123:124-33 (2009) doi:10.1542/peds.2007-3204
- Ghalayani P et al. Neurofibromatosis type I (von Recklinghausen's disease): A family case report and literature review. Dent Res J (Isfahan) 9:483-8 (2012)
- Friedman JM. Neurofibromatosis 1 GeneReviews (1993)
